Relations of Homo sapiens MIR4668 in Comparative Toxicogenomics Database, through Pathway Commons

MIR4668 is affected by Lactic Acid [PMID 30851411]; decabromodiphenyl ether [PMID 34166751]; methylisothiazolinone [PMID 31629900]; progesterone [PMID 30328349]; sodium arsenite [PMID 28972549, 29207610].